Sorafenib-resistant KIT mutants

Organism: Homo sapiens
Source: Reactome R-HSA-9669936

Part of: Drug resistance of KIT mutants

Sorafenib is a type II tyrosine kinase inhibitor that is approved for use in hepatocellular and renal cell carcinoma. It is active against KIT receptors with mutations in the ATP-binding cleft and the activation loop, with the exception of substitutions at D816, which are resistant (Guida et al, 2007; Heinrich et al, 2012; Serrano et al, 2019; Weisberg et al, 2019; reviewed in Roskoski, 2018; Klug et al, 2012).
PMID: 22665524, 30792533, 17545544, 29704617, 31309543, 29964125

Steps:

Reaction 1: Sorafenib-resistant KIT mutants do not bind sorafenib
KIT receptors with mutations at residue D816 are resistant to inhibition by sorafenib, while other activation loop mutations show variable sensitivity (Guida et al, 2007; Heinrich et al, 2012; Serrano et al, 2019).
Failed reaction: it does not take place, and no products form. Normal inputs: sorafenib resistant KIT mutants [plasma membrane] + sorafenib [cytosol]
Where:
  sorafenib resistant KIT mutants = any of c-KIT {L-alanine 829 mutated}, c-KIT {L-aspartic acid 816 mutated}, c-KIT {L-aspartic acid 820 mutated}
  sorafenib = sorafenib [Guide to Pharmacology:5711]
PMID: 22665524, 30792533, 17545544

Participating genes (1): KIT